Pathway figure: The chloroplast and mitochondrion are involved in the response to heat stress in plants
Paper: An Overview of Biomembrane Functions in Plant Responses to High-Temperature Stress. Yue Niu, et al. Front Plant Sci. 2018;9:915. PMC6037897, F2

Caption: The chloroplast and mitochondrion are involved in the response to heat stress in plants. Except the PM, the other key sites of ROS generation are PSII in chloroplasts and complex I/III in mitochondria. Heat affects the fluidity of the thylakoid membrane, and unsaturated lipids near the QB site are particularly vulnerable to peroxidation. The lipid peroxidation products affect the stability of photosystem proteins; the electron transport chain is restrained, and 1O2 forms on the electron acceptor side and •OH on the electron donor side. High temperatures trigger the chloroplast UPR and retrograde signaling pathway. Similarly, heat stress causes CL lipid peroxidation in the mitochondrion membrane, which inhibits the activity of CCO; but membrane depolarization via CCCP can inhibit ROS generation. The electron transport suppressed in the respiratory chain induces the production of ROS, which triggers both the mitochondrial UPR and retrograde signaling pathway.
